ATL3
Organism: Homo sapiens
Identifier: Q6DD88
Protein name: Atlastin-3

Regulation collected from pathway and interaction resources:
- AR (Androgen receptor) regulates transcription of ATL3 [HTRIdb; PMID 20610535]

Intercellular roles and location: intracellular, transmembrane